harmol
Oryctolagus cuniculus, Comparative Toxicogenomics Database, MeSH C001326

Interactions in context:
- Mefenamic Acid inhibits the reaction [ST1A8 protein results in increased sulfation of harmol] (PMID 11181495)
